SETD3 (SET domain containing 3, actin N3(tau)-histidine methyltransferase)
Homo sapiens, CollecTRI2

Regulator class: transcription cofactor
Content: signed links from curated resources and from text mining of abstracts (ExTRI2); counts in brackets are statements of an increase or a decrease

Activated targets (5):
- CXCR5 (C-X-C motif chemokine receptor 5): ExTRI2 (2 up, 0 down); PMID 32240818
- PLK1 (polo like kinase 1): ExTRI2 (2 up, 0 down); PMID 35912180
- MYF6 (myogenic factor 6): ExTRI2; PMID 21832073
- MYOG (myogenin): ExTRI2 (2 up, 0 down); PMID 21832073
- CKM (creatine kinase, M-type): ExTRI2; PMID 21832073

Repressed targets (6):
- KLC4 (kinesin light chain 4): ExTRI2 (0 up, 2 down); PMID 31235251
- NOS2 (nitric oxide synthase 2): ExTRI2; PMID 31235251
- VEGFA (vascular endothelial growth factor A): ExTRI2 (0 up, 8 down); PMID 34499935, 29950684, 27845446
- MIR421 (microRNA 421): ExTRI2 (0 up, 2 down); PMID 35435120
- DCLK1 (doublecortin like kinase 1): ExTRI2; PMID 31654063
- NOS3 (nitric oxide synthase 3): ExTRI2; PMID 32042016, 31235251

Targets with no sign in the literature, given a positive sign by the database's default rules (6):
- POTEF (POTE ankyrin domain family member F): ExTRI2; PMID 32042016, 30785395, 35419695, 30526847, 36520638, 35142326
- FOXM1 (forkhead box M1): ExTRI2; PMID 32042016
- FBXW7 (F-box and WD repeat domain containing 7): ExTRI2; PMID 32042016
- FSCN1 (fascin actin-bundling protein 1): ExTRI2; PMID 32042016
- MMP2 (matrix metallopeptidase 2): ExTRI2; PMID 32042016
- APPBP2 (amyloid beta precursor protein binding protein 2): ExTRI2; PMID 34861803
